Pathway: flavonoid biosynthesis
Organism: Pisum sativum (Garden pea) (Lathyrus oleraceus)

Class: Secondary metabolite biosynthesis

Member: Chalcone--flavanone isomerase, gene CHI, UniProt P41089, EC 5.5.1.6
  a chalcone = a flavanone.
  Function: Catalyzes the intramolecular cyclization of bicyclic chalcones into tricyclic (S)-flavanones. Responsible for the isomerization of 4,2',4',6'-tetrahydroxychalcone (also termed chalcone) into naringenin (By similarity).
Member: Chalcone synthase 1A, gene CHS-1A, UniProt P51081, EC 2.3.1.74
  (E)-4-coumaroyl-CoA + 3 malonyl-CoA + 3 H(+) = 2',4,4',6'-tetrahydroxychalcone + 3 CO2 + 4 CoA [RHEA:11128]
  Function: The primary product of this enzyme is 4,2',4',6'-tetrahydroxychalcone (also termed naringenin-chalcone or chalcone) which can under specific conditions spontaneously isomerize into naringenin.
Member: Chalcone synthase 1B, gene CHS-1B, UniProt P51082, EC 2.3.1.74
  (E)-4-coumaroyl-CoA + 3 malonyl-CoA + 3 H(+) = 2',4,4',6'-tetrahydroxychalcone + 3 CO2 + 4 CoA [RHEA:11128]
  Function: The primary product of this enzyme is 4,2',4',6'-tetrahydroxychalcone (also termed naringenin-chalcone or chalcone) which can under specific conditions spontaneously isomerize into naringenin.
Member: Chalcone synthase 1, gene CHS1, UniProt Q01286, EC 2.3.1.74
  (E)-4-coumaroyl-CoA + 3 malonyl-CoA + 3 H(+) = 2',4,4',6'-tetrahydroxychalcone + 3 CO2 + 4 CoA [RHEA:11128]
  Function: The primary product of this enzyme is 4,2',4',6'-tetrahydroxychalcone (also termed naringenin-chalcone or chalcone) which can under specific conditions spontaneously isomerize into naringenin.
Member: Chalcone synthase 2, gene CHS2, UniProt Q01287, EC 2.3.1.74
  (E)-4-coumaroyl-CoA + 3 malonyl-CoA + 3 H(+) = 2',4,4',6'-tetrahydroxychalcone + 3 CO2 + 4 CoA [RHEA:11128]
  Function: The primary product of this enzyme is 4,2',4',6'-tetrahydroxychalcone (also termed naringenin-chalcone or chalcone) which can under specific conditions spontaneously isomerize into naringenin.
Member: Chalcone synthase 3, gene CHS3, UniProt O23883, EC 2.3.1.74
  (E)-4-coumaroyl-CoA + 3 malonyl-CoA + 3 H(+) = 2',4,4',6'-tetrahydroxychalcone + 3 CO2 + 4 CoA [RHEA:11128]
Member: Chalcone synthase 4, gene CHS4, UniProt O23882, EC 2.3.1.74
  (E)-4-coumaroyl-CoA + 3 malonyl-CoA + 3 H(+) = 2',4,4',6'-tetrahydroxychalcone + 3 CO2 + 4 CoA [RHEA:11128]
  Function: The primary product of this enzyme is 4,2',4',6'-tetrahydroxychalcone (also termed naringenin-chalcone or chalcone) which can under specific conditions spontaneously isomerize into naringenin.
Member: Chalcone synthase 5, gene CHS5, UniProt O23884, EC 2.3.1.74
  (E)-4-coumaroyl-CoA + 3 malonyl-CoA + 3 H(+) = 2',4,4',6'-tetrahydroxychalcone + 3 CO2 + 4 CoA [RHEA:11128]
Member: Chalcone synthase 6, gene CHS6, UniProt Q01288, EC 2.3.1.74
  (E)-4-coumaroyl-CoA + 3 malonyl-CoA + 3 H(+) = 2',4,4',6'-tetrahydroxychalcone + 3 CO2 + 4 CoA [RHEA:11128]
